MNXR123041: RXN-9869.c

Reaction: CO2 (MNXM13) + protoanemonin (MNXM6408) + chloride (MNXM735978) = 2-[(2R)-2-chloro-2,5-dihydro-5-oxofuryl]acetate (MNXM733093)
Mass and charge balanced.
Compounds:
- CO2 (MNXM13; chebi:16526), CO2, charge 0, SMILES O=C=O
- protoanemonin (MNXM6408; chebi:28906), C5H4O2, charge 0, SMILES C=C1C=CC(=O)O1
- chloride (MNXM735978; chebi:17996), Cl, charge -1, SMILES [Cl-]
- 2-[(2R)-2-chloro-2,5-dihydro-5-oxofuryl]acetate (MNXM733093; chebi:85538), C6H4ClO4, charge -1, SMILES O=C([O-])C[C@@]1(Cl)C=CC(=O)O1

The same reaction in each source database:
- MetaCyc RXN-9869: (2R)-2-chloro-2,5-dihydro-5-oxofuran-2-acetate => protoanemonin + chloride + CO2
- ModelSEED rxn25899 (RXN-9869.c): 2-Chloro-5-oxo-2,5-dihydrofuran-2-acetate = CO2 + Cl- + Protoanemonin
